A mathematical model

Compartments: compartment (size 0.001)

Species
- VC: initial 0
- TAA: initial 0
- B: initial 0
- TH: initial 0
- IL12: initial 0
- IL2: initial 0
- AB: initial 0
- CC: initial 0
- TC: initial 0
- APC: initial 0
- TA: initial 0

Reactions
1. VC_Natural_Death: VC => (nothing)
   rate = compartment * mu_1 * VC
2. VC_CTC_Inhibition: VC => (nothing)
   modifier: TC (raises the rate)
   rate = compartment * Function_for_VC_CTC_Inhibition(alpha_19, TC, VC)
3. VC_Killing_Antibodies: VC => (nothing)
   modifier: AB (raises the rate)
   rate = compartment * Function_for_VC_CTC_Inhibition(alpha_17, AB, VC)
4. TAA_Release_VC: (nothing) => TAA
   modifiers: TC (raises the rate), AB (raises the rate), VC (raises the rate)
   rate = compartment * Function_for_TAA_Release_VC(gamma_21, alpha_19, TC, alpha_17, AB, mu_1, VC)
5. TAA_Release_CC: (nothing) => TAA
   modifiers: TC (raises the rate), AB (raises the rate), CC (raises the rate)
   rate = compartment * Function_for_TAA_Release_CC(gamma_28, alpha_88, alpha_89, TC, alpha_87, AB, CC)
6. TAA_Natural_Degradation: TAA => (nothing)
   rate = compartment * mu_2 * TAA
7. TAA_Phagocytosis_APC: TAA => (nothing)
   modifier: APC (raises the rate)
   rate = compartment * Function_for_TAA_Phagocytosis_APC(alpha_20, APC, TAA)
8. TAA_Elimination_AB: TAA => (nothing)
   modifier: APC (raises the rate)
   rate = compartment * Function_for_TAA_Phagocytosis_APC(alpha_27, APC, TAA)
9. TH_Activation: (nothing) => TH
   modifier: APC (raises the rate)
   rate = compartment * Function_for_TH_Activation(gamma_40, APC)
10. TH_Stimulation_IL12: (nothing) => TH
   modifiers: IL12 (raises the rate), TH
   rate = compartment * Function_for_TH_Stimulation_IL12(alpha_45, IL12, s_2, TH)
11. TH_Stimulation_IL2: (nothing) => TH
   modifiers: IL2 (raises the rate), TH
   rate = compartment * Function_for_TH_Stimulation_IL12(alpha_46, IL2, s_1, TH)
12. TH_Death: TH => (nothing)
   rate = compartment * mu_4 * TH
13. B_Activation_TH: (nothing) => B
   modifier: TH (raises the rate)
   rate = compartment * Function_for_TH_Activation(gamma_34, TH)
14. B_Simulation_IL2: (nothing) => B
   modifiers: IL2 (raises the rate), B
   rate = compartment * Function_for_TH_Stimulation_IL12(alpha_36, IL2, s_3, B)
15. B_Death: B => (nothing)
   rate = compartment * mu_3 * B
16. IL12_Release_VC: IL12 => (nothing)
   modifiers: TC (raises the rate), AB (raises the rate), VC (raises the rate)
   rate = compartment * Function_for_IL12_Release_VC(gamma_51, alpha_19, TC, alpha_17, AB, mu_1, VC)
17. IL12_Degradation: IL12 => (nothing)
   rate = compartment * mu_6 * IL12
18. IL12_Absorption_TC: IL12 => (nothing)
   modifier: TC (raises the rate)
   rate = compartment * Function_for_IL12_Absorption_TC(alpha_59, TC, IL12)
19. IL12_Absorption_TH: IL12 => (nothing)
   modifier: TH (raises the rate)
   rate = compartment * Function_for_IL12_Absorption_TH(alpha_54, TH, IL12)
20. IL2_Release_TH: (nothing) => IL2
   modifier: TH (raises the rate)
   rate = compartment * Function_for_IL2_Release_TH(gamma_64, TH)
21. IL2_Degradation: IL2 => (nothing)
   rate = compartment * mu_6 * IL2
22. IL2_Absorption_TC: IL2 => (nothing)
   modifier: TC (raises the rate)
   rate = compartment * Function_for_IL2_Absorption_TC(alpha_69, TC, IL2)
23. IL2_Absorption_B: IL2 => (nothing)
   modifier: B (raises the rate)
   rate = compartment * Function_for_IL2_Absorption_B(alpha_63, B, IL2)
24. AB_Release_B: (nothing) => AB
   modifier: B (raises the rate)
   rate = compartment * Function_for_AB_Release_B(gamma_73, B)
25. AB_Degradation: AB => (nothing)
   rate = compartment * mu_7 * AB
26. AB_Binding_TAA: AB => (nothing)
   modifier: TAA (raises the rate)
   rate = compartment * Function_for_AB_Binding(alpha_72, AB, TAA)
27. AB_Binding_VC: AB => (nothing)
   modifier: VC (raises the rate)
   rate = compartment * Function_for_AB_Binding(alpha_71, AB, VC)
28. AB_Binding_CC: AB => (nothing)
   modifier: CC (raises the rate)
   rate = compartment * Function_for_AB_Binding(alpha_78, AB, CC)
29. CC_Growth: (nothing) => CC
   modifier: CC
   rate = compartment * Function_for_CC_Growth(CC, c_max, k, alpha_88)
30. CC_Production: (nothing) => CC
   rate = compartment * Constant_flux__irreversible(p)
31. CC_Death_AB: CC => (nothing)
   modifier: AB (raises the rate)
   rate = compartment * Function_for_CC_Death_AB(alpha_87, AB, CC)
32. CC_Death_TC: CC => (nothing)
   modifier: TC (raises the rate)
   rate = compartment * Function_for_CC_Death_TC(alpha_89, TC, CC)
33. TC_Priming: (nothing) => TC
   modifier: VC (raises the rate)
   rate = compartment * Function_for_TC_Priming(gamma_91, VC)
34. TC_Stimulation_IL2: (nothing) => TC
   modifiers: IL2 (raises the rate), TC
   rate = compartment * Function_for_TC_Stimulation_IL2(alpha_96, IL2, s_96, TC)
35. TC_Natural_Death: TC => (nothing)
   rate = compartment * mu_9 * TC
36. APC_Formation: (nothing) => APC
   modifier: TAA (raises the rate)
   rate = compartment * Function_for_APC_Formation(gamma_02, TAA)
37. APC_Death: APC => (nothing)
   rate = compartment * mu_0 * APC
38. VC_Injection: (nothing) => VC
   rate = compartment * Function_for_VC_Injection(q, TriggerIO_1_1, TriggerIO_1_2, TriggerIO_2_1, TriggerIO_2_2)

Functions
- Constant_flux__irreversible(v) = v
- Function_for_TH_Activation(gamma_40, APC) = gamma_40 * APC
- Function_for_TH_Stimulation_IL12(alpha, IL, s, TH) = alpha * IL / (IL + s) * TH
- Function_for_TC_Priming(gamma_91, VC) = gamma_91 * VC
- Function_for_TC_Stimulation_IL2(alpha_96, IL2, s_96, TC) = alpha_96 * IL2 / (IL2 + s_96) * TC
- Function_for_IL12_Release_VC(gamma_51, alpha_19, TC, alpha_17, AB, mu_1, VC) = gamma_51 * (alpha_19 * TC + alpha_17 * AB + mu_1) * VC
- Function_for_TAA_Phagocytosis_APC(alpha_20, APC, TAA) = alpha_20 * APC * TAA
- Function_for_IL2_Release_TH(gamma_64, TH) = gamma_64 * TH
- Function_for_IL2_Absorption_B(alpha_63, B, IL2) = alpha_63 * B * IL2
- Function_for_AB_Release_B(gamma_73, B) = gamma_73 * B
- Function_for_CC_Growth(CC, c_max, k, alpha_88) = ((1 - CC / c_max) * k - alpha_88) * CC
- Function_for_TAA_Release_CC(gamma_28, alpha_88, alpha_89, TC, alpha_87, AB, CC) = gamma_28 * (alpha_88 + alpha_89 * TC + alpha_87 * AB) * CC
- Function_for_IL12_Absorption_TC(alpha_59, TC, IL12) = alpha_59 * TC * IL12
- Function_for_CC_Death_TC(alpha_89, TC, CC) = alpha_89 * TC * CC
- Function_for_IL12_Absorption_TH(alpha_54, TH, IL12) = alpha_54 * TH * IL12
- Function_for_AB_Binding(alpha, AB, mod) = alpha * AB * mod
- Function_for_TAA_Release_VC(gamma_21, alpha_19, TC, alpha_17, AB, mu_1, VC) = gamma_21 * (alpha_19 * TC + alpha_17 * AB + mu_1) * VC
- Function_for_VC_CTC_Inhibition(alpha_19, TC, VC) = alpha_19 * TC * VC
- Function_for_IL2_Absorption_TC(alpha_69, TC, IL2) = alpha_69 * TC * IL2
- Function_for_CC_Death_AB(alpha_87, AB, CC) = alpha_87 * AB * CC
- Function_for_VC_Injection(q, trigger1, trigger2, trigger3, trigger4) = q * (trigger1 - trigger2 + trigger3 - trigger4)
- Function_for_APC_Formation(gamma_02, TAA) = gamma_02 * TAA

Parameters
mu_1 = 0.693147; alpha_19 = 0.001; alpha_17 = 0.001; q = 0; gamma_21 = 3; gamma_28 = 3; mu_2 = 0.693147; alpha_20 = 0.0005; alpha_27 = 1e-05; gamma_34 = 0.05; alpha_36 = 0.0035; s_3 = 400
mu_3 = 0.693147; gamma_40 = 0.15; alpha_46 = 0.009; s_1 = 1000; alpha_45 = 0.009; s_2 = 1000; mu_4 = 0.693147; gamma_51 = 10; alpha_54 = 9e-05; alpha_59 = 0.001; mu_5 = 0.693147; gamma_64 = 5
alpha_63 = 0.0001; alpha_69 = 0.0001; mu_6 = 0.693147; gamma_73 = 3; alpha_78 = 0.0001; alpha_71 = 0.001; alpha_72 = 0.001; mu_7 = 0.693147; c_max = 1e+07; k = 0.0226; p = 3; alpha_88 = 1.176e-07
alpha_89 = 4e-05; alpha_87 = 4e-05; gamma_91 = 0.2; alpha_96 = 0.05; s_96 = 400; mu_9 = 0.693147; gamma_02 = 0.07; mu_0 = 0.0462098; TriggerIO_1_1 = 0; startTime = 42; TriggerIO_1_2 = 0; TriggerIO_2_1 = 0
TriggerIO_2_2 = 0; ModelValue_45 (Initial for startTime) = 42

Initial assignments
- ModelValue_45 = startTime

Events
- Injection_Tuesday_1_On: when ModelValue_45 + 1 <= time, set TriggerIO_1_1 = 1
- Injection_Tuesday_1_Off: when ModelValue_45 + 2 <= time, set TriggerIO_1_2 = 1
- Injection_Friday_1_On: when ModelValue_45 + 5 <= time, set TriggerIO_2_1 = 1
- Injection_Friday_1_Off: when ModelValue_45 + 6 <= time, set TriggerIO_2_2 = 0

This is Bianca2012 - Mathematical modeling of the immune system recognition to mammary carcinoma antigen (BioModels MODEL1907260002).

Publication: PMID 23281916

This model describes the humoral and cellular response of the immune system to a tumor associate antigen and the recognition process between B cells, T cells and antigen presenting cells. The model is used to analyze and investigate the competition between immune system cells and mammary carcinoma cells under the action of a vaccine.
Publication: Mathematical modeling of the immune system recognition to mammary carcinoma antigen. | Bianca C, Chiacchio F, Pappalardo F, Pennisi M | BMC bioinformatics , 1/ 2012 , Volume 13 Suppl 17 , pages: S21 , PubMed ID: 23281916 | Dipartimento di Matematica e Informatica, Universit√† di Catania, Catania, Italy. | The definition of artificial immunity, realized through vaccinations, is nowadays a practice widely developed in order to eliminate cancer disease. The present paper deals with an improved version of a mathematical model recently analyzed and related to the competition between immune system cells and mammary carcinoma cells under the action of a vaccine (Triplex). The model describes in detail both the humoral and cellular response of the immune system to the tumor associate antigen and the recognition process between B cells, T cells and antigen presenting cells. The control of the tumor cells growth occurs through the definition of different vaccine protocols. The performed numerical simulations of the model are in agreement with in vivo experiments on transgenic mice.